MNXR202891: alpha-L-rhamnosyl-(1->4)-beta-D-glucuronate lyase

Reaction: L-rhamnopyranose + a 4-deoxy-alpha-L-threo-hex-4-enopyranuronoside = an alpha-L-rhamnosyl-(1->4)-beta-D-glucuronide
Not balanced or not checked.
Compounds:
- L-rhamnopyranose (MNXM1364300; chebi:62346), C6H12O5, charge 0, SMILES C[C@@H]1OC(O)[C@H](O)[C@H](O)[C@H]1O
- a 4-deoxy-alpha-L-threo-hex-4-enopyranuronoside (MNXM1561337; chebi:229553), C6H6O6*, charge -1, SMILES [*]O[C@@H]1OC(C(=O)[O-])=C[C@H](O)[C@H]1O
- an alpha-L-rhamnosyl-(1->4)-beta-D-glucuronide (MNXM1561336; chebi:229551), C12H18O11*, charge -1, SMILES [*]O[C@@H]1O[C@H](C(=O)[O-])[C@@H](O)[C@H](O[C@@H]2O[C@@H](C)[C@H](O)[C@@H](O)[C@H]2O)[C@H]1O
EC numbers: 4.2.2.28 (alpha-L-rhamnosyl-(1->4)-beta-D-glucuronate lyase)

The same reaction in each source database:
- Rhea 78747: an alpha-L-rhamnosyl-(1->4)-beta-D-glucuronide = a 4-deoxy-alpha-L-threo-hex-4-enopyranuronoside + L-rhamnopyranose
